Compound: (2S,3S)-2,3-Dihydro-2,3-dihydroxybenzoate
KEGG compound C04171
Also called: (2S,3S)-2,3-Dihydroxy-2,3-dihydroxybenzoate

Properties:
  Formula: C7H8O4
  Exact mass: 156.0423
  Mol weight: 156.14

Reactions:
  (2S,3S)-2,3-Dihydro-2,3-dihydroxybenzoate + NAD+ <=> 2,3-Dihydroxybenzoate + NADH + H+ (R01505, EC 1.3.1.28)
  Isochorismate + H2O <=> (2S,3S)-2,3-Dihydro-2,3-dihydroxybenzoate + Pyruvate (R03037, EC 3.3.2.1)

Pathways:
  Biosynthesis of siderophore group nonribosomal peptides (map01053)
  Biosynthesis of secondary metabolites (map01110)

Cross-references:
  PubChem: 6852
  ChEBI: 48968 58764
  KNApSAcK: C00000737
  J-GLOBAL: J727.021F
